Design of a modular chemoenzymatic synthetic platform for divergent benzylisoquinoline alkaloids
A Modular Chemoenzymatic Cascade Simplifies Divergent Synthesis of Natural and Unnatural Benzylisoquinoline Alkaloids. Huiling Liu, et al. Adv Sci (Weinh). 2026 Jan;13(1). PMC12766994, F1

Design of a modular chemoenzymatic synthetic platform for divergent benzylisoquinoline alkaloids. A) Proposed biosynthetic pathways for divergent benzylisoquinoline alkaloids. PPP, pentose phosphate pathway; EMP, Embden‐Meyerhof‐Parnas pathway (glycolysis pathway); E4P, erythrose‐4‐phosphate; PEP, phosphoenolpyruvate; DHS, 3‐deoxy‐D‐arabino‐heptulosonate‐7‐phosphate synthase; EPSPS, 5‐enolpyruvylshikimate‐3‐phosphate synthase; CM, chorismate mutase; PDH, prephenate dehydrogenase; PPDC, phenylpyruvate decarboxylase; TyrH, tyrosine hydroxylase; 4‐HPAA, 4‐hydroxyphenylacetaldehyde; NCS, norcoclaurine synthase; 6OMT, 6‐O‐methyltransferase. B) A designed artificial chemoenzymatic cascade of various benzylisoquinoline alkaloids. The number of the reaction steps of chemical methods is colored in gray, while the number of the reaction steps of the designed cascade is colored in red. The chemical steps are highlighted by blue dots in the chemical module. CAR, carboxylic acid reductase; Sfp, phosphopantetheine transferase; 7OMT, 7‐O‐methyltransferase; (S)‐THP, (S)‐tetrahydropapaverine; FA, formic acid; HPA, phosphotungstic acid; PIFA, [bis(trifluoroacetoxy)iodo] benzene
